ModelSEED model template for fungi. Each reaction is followed by the functional roles that bring it into a model.

4-Carboxy-2-oxo-3-hexenedioate <=> 4-Carboxy-2-hydroxyhexa-2,4-dienedioate (rxn03092; conditional)
NAD + 3beta-Hydroxy-4beta-methyl-5alpha-cholest-7-ene-4alpha-carboxylate <=> NADH + CO2 + 4alpha-Methyl-5alpha-cholest-7-en-3-one (rxn03093; conditional)
  requires: sterol-4alpha-carboxylate 3-dehydrogenase (decarboxylating) (EC 1.1.1.170)
UDP-galactose + N-Acetyl-beta-D-glucosaminyl-glycopeptide <=> UDP + H+ + beta-D-Galactosyl-1,4-N-acetyl-beta-D-glucosaminylglycopeptide (rxn03100; conditional)
beta-Glucogallin + 1,2,3,6-Tetrakis-O-galloyl-beta-D-glucose <=> D-Glucose + H+ + Pentagalloyl-beta-D-glucose (rxn03101; conditional)
H2O + 1-Alkenylglycerophosphocholine <=> H+ + Glycerophosphocholine + Alkenate (rxn03102; gapfilling)
H2O + NAD + 3alpha,7alpha-Dihydroxy-5beta-cholestan-26-al <=> NADH + 2 H+ + 3alpha,7alpha-Dihydroxy-5beta-cholestanate (rxn03106; conditional)
ATP + CoA + 3alpha,7alpha-Dihydroxy-5beta-cholestanate <=> PPi + AMP + 3alpha,7alpha-Dihydroxy-5beta-cholestanoyl-CoA (rxn03107; conditional)
UDP-galactose + N-Acetyllactosamine <=> UDP + H+ + alpha-D-Galactosyl-1,3-beta-D-galactosyl-1,4-N-acetyl-D-glucosamine (rxn03123; conditional)
FAD + 3alpha,7alpha-Dihydroxy-5beta-cholestanoyl-CoA <=> FADH2 + 3alpha,7alpha-Dihydroxy-5beta-cholest-24-enoyl-CoA (rxn03129; conditional)
GDP-L-fucose + 1,3-beta-D-Galactosyl-N-acetyl-D-glucosaminyl-R <=> GDP + H+ + 1,3-beta-D-Galactosyl-(alpha-1,4-L-fucosyl)-N-acetyl-D-glucosaminyl- R (rxn03132; conditional)
NAD + (5Z)-(15S)-11alpha-Hydroxy-9,15-dioxoprostanoate <=> NADH + H+ + (5Z,13E)-11alpha-Hydroxy-9,15-dioxoprost-13-enoate (rxn03133; conditional)
  requires: 15-oxoprostaglandin 13-oxidase (EC 1.3.1.48)
NADP + (5Z)-(15S)-11alpha-Hydroxy-9,15-dioxoprostanoate <=> NADPH + H+ + (5Z,13E)-11alpha-Hydroxy-9,15-dioxoprost-13-enoate (rxn03134; conditional)
  requires: 15-oxoprostaglandin 13-oxidase (EC 1.3.1.48)
ATP + CoA + 3alpha,7alpha,12alpha-Trihydroxy-5beta-cholestanate <=> PPi + AMP + 3alpha,7alpha,12alpha-Trihydroxy-5beta-cholestanoyl-CoA (rxn03145; conditional)
FAD + 3alpha,7alpha,12alpha-Trihydroxy-5beta-cholestanoyl-CoA <=> FADH2 + 3alpha,7alpha,12alpha-Trihydroxy-5beta-cholest-24-enoyl-CoA (rxn03148; conditional)
UDP-galactose + beta-D-Galactosyl-beta-1,4-N-acetyl-D-glucosaminylglycopeptide <=> UDP + H+ + alpha-D-Galactosyl-1,3-D-galactosylbeta-1,4-N-acetyglucosaminyl- glycopeptide (rxn03158; gapfilling)
UDP-galactose + Ceramidetrihexoside <=> UDP + H+ + Lc4Cer (rxn03162; conditional)
CMP-N-acetylneuraminate + alpha-N-Acetylneuraminyl-2,3-beta-D-galactosyl-1,3-N-acetyl-D- galactosaminyl-R <=> CMP + H+ + alpha-N-Acetylneuraminyl-2,3-beta-D-galactose-1,3-(alpha-N- acetylneuraminyl-2,6)-N-acetyl-D-galactosaminyl-R (rxn03170; conditional)
CMP-N-acetylneuraminate + GD1a <=> CMP + H+ + GT1b (rxn03185; conditional)
UDP-N-acetylglucosamine + 6-(2-[N-Acetyl-beta-D-glucosaminyl]-alpha-D-mannosyl)-beta-D- mannosyl-R <=> UDP + H+ + 6-(2,6-Bis[N-acetyl-beta-D-glucosaminyl]-alpha-D-mannosyl)-beta-D- mannosyl-R (rxn03187; conditional)
3 H+ + 3 Malonyl-CoA + 3-Hydroxybenzoyl-CoA <=> 4 CoA + 3 CO2 + 2,3',4,6-Tetrahydroxybenzophenone (rxn03223; conditional)
S-Adenosyl-L-methionine + 6-O-Methylnorlaudanosoline <=> S-Adenosyl-homocysteine + H+ + Nororientaline (rxn03227; conditional)
L-Lysine 1,6-lactam <=> D-2-Amino-hexano-6-lactam (rxn03238; conditional)
H2O + 3-Ketolactose <=> beta-D-Glucose + 3-Keto-beta-D-galactose (rxn03273; conditional)
  requires: beta-galactosidase (EC 3.2.1.23)
H2O + Cholesterol-5beta,6beta-epoxide <=> 3beta,5alpha,6beta-Cholestanetriol (rxn03278; conditional)
H2O + Cholesterol-5alpha,6beta-epoxide <=> 3beta,5alpha,6beta-Cholestanetriol (rxn03279; gapfilling)
Propionyl-CoA + Chenodeoxyglycocholoyl-CoA <=> CoA + H+ + 3alpha,7alpha-Dihydroxy-5beta-24-oxocholestanoyl-CoA (rxn03288; gapfilling)
NADPH + O2 + H+ + 17alpha,21-Dihydroxypregnenolone <=> H2O + NADP + 11beta,17alpha,21-Trihydroxypregnenolone (rxn03318; gapfilling)
NADPH + O2 + H+ + 20alpha-Hydroxycholesterol <=> H2O + NADP + 20alpha,22beta-Dihydroxycholesterol (rxn03321; gapfilling)
NADPH + O2 + H+ + 22beta-Hydroxycholesterol <=> H2O + NADP + 20alpha,22beta-Dihydroxycholesterol (rxn03322; gapfilling)
H2O + Phenylacetyl-CoA + Isopenicillin N <=> CoA + H+ + L-2-Aminoadipate + Penicillin G (rxn03325; conditional)
S + Hercynine <=> Ergothioneine (rxn03332; gapfilling)
O2 + Quinoline-3,4-diol <=> H+ + CO + Formylanthranilate (rxn03364; conditional)
  requires: 3-hydroxy-4-oxoquinoline 2,4-dioxygenase (EC 1.13.11.47)
H2O + Selenocystathionine <=> NH3 + 2-Oxobutyrate + Selenocysteine (rxn03374; conditional)
H2O + Se-Adenosylselenohomocysteine <=> Adenosine + Selenohomocysteine (rxn03378; conditional)
L-Serine + Selenohomocysteine <=> H2O + Selenocystathionine (rxn03380; conditional)
  requires: cystathionine beta-synthase (EC 4.2.1.22)
Selenocysteine + O-Acetylhomoserine <=> Acetate + H+ + Selenocystathionine (rxn03382; conditional)
S-Adenosyl-L-methionine + 2-Hexaprenyl-6-hydroxyphenol <=> S-Adenosyl-homocysteine + H+ + 2-Hexaprenyl-6-methoxyphenol (rxn03389; conditional)
Isochorismate + Succinatesemialdehyde-thiamindiphosphateanion <=> Pyruvate + TPP + SHCHC (rxn03398; gapfilling)
UDP-N-acetylglucosamine + N-acetylmuramoyl-L-alanyl-D-glutamyl-L-lysyl-D-alanyl-D-alanine-diphosphoundecaprenol <=> UDP + H+ + Undecaprenyl-diphospho-N-acetylmuramoyl-(N-acetylglucosamine)-L-alanyl-D-glutamyl-L-lysyl-D-alanyl-D-alanine (rxn03405; gapfilling)
PQQH2 + 2-Propyn-1-al <=> Pyrroloquinoline-quinone + NA 1986 (rxn03431; conditional)
  requires: alcohol dehydrogenase (cytochrome c) (EC 1.1.2.8)
D-Glucose + Tyrosol <=> H2O + Salidroside (rxn03444; gapfilling)
H+ + Dimethylallyltryptophan <=> H2O + Elymoclavine (rxn03448; gapfilling)
CoA + CO2 + 3-Ketosphingosine <=> L-Serine + H+ + (2E)-Hexadecenoyl-CoA (rxn03457; gapfilling)
CMP-N-acetylneuraminate + GT1a <=> CMP + H+ + GQ1 (rxn03463; conditional)
CMP-N-acetylneuraminate + GT1b <=> CMP + H+ + GQ1 (rxn03464; conditional)
Neu5Ac + GT1b <=> H2O + GQ1 (rxn03465; conditional)
H2O + GT1b <=> Neu5Ac + GD1b (rxn03467; conditional)
2 H2O + 2 H+ + Methylenediurea <=> CO2 + 2 NH3 + N-(Hydroxymethyl)urea (rxn03505; conditional)
H2O + N-(Aminomethyl)urea <=> NH3 + N-(Hydroxymethyl)urea (rxn03508; conditional)
HCN + Thioglycol <=> H+ + Ethanol + Thiocyanate (rxn03524; gapfilling)
NADH + O2 + Vanillin <=> H2O + NAD + Vanillate (rxn03585; conditional)
H2O + 2-Oxohex-trans-4-enoate <=> 4-Hydroxy-2-oxohexanoate (rxn03609; conditional)
Deoxynucleoside 5'-phosphate + Nucleoside <=> Deoxynucleoside + Nucleoside 3'-phosphate (rxn03616; conditional)
NAD + Formaldehyde + Mycothiol <=> NADH + H+ + S-Formylmycothiol (rxn03618; conditional)
O2 + L-Tryptophan <=> H2O2 + alpha,beta-Didehydrotryptophan (rxn03627; conditional)
  requires: tryptophan alpha,beta-oxidase (EC 1.3.3.10)
Cytochrome c2+ + Fe+3 <=> H+ + Cytochrome c3+ + Fe+2 (rxn03628; conditional)
NADH + O2 + H+ + Myristoyl-CoA <=> 2 H2O + NAD + (11E)-Tetradecenoyl-CoA (rxn03631; conditional)
NADH + O2 + H+ + Myristoyl-CoA <=> 2 H2O + NAD + (11Z)-Tetradecenoyl-CoA (rxn03632; conditional)
Phosphate + Lacto-N-biose <=> N-Acetyl-D-glucosamine + D-Galactose 1-phosphate (rxn03634; conditional)
Glycerol-3-phosphate + ADPglucose <=> ADP + H+ + 2-(beta-D-Glucosyl)-sn-glycerol 3-phosphate (rxn03635; conditional)
Propionyl-CoA + 4,8,12-Trimethyltridecanoyl-CoA <=> CoA + 3-Oxopristanoyl-CoA (rxn03636; conditional)
3 H+ + 3 Malonyl-CoA + Isovaleryl-CoA <=> 4 CoA + 3 CO2 + 3-Methyl-1-(2,4,6-trihydroxyphenyl)butan-1-one (rxn03637; conditional)
4-Methylaminobutanal <=> H2O + 1-Methylpyrrolinium (rxn03640; gapfilling)
NADH + O2 + H+ + 1-Phenylethanol <=> 2 H2O + NAD + Acetophenone (rxn03726; gapfilling)
NAD + L-Glutamine + L-Inositol <=> NADH + H+ + 2-Oxoglutaramate + scyllo-Inosamine (rxn03802; gapfilling)
dTDP-4-oxo-6-deoxy-D-glucose <=> H2O + dTDP-3,4-dioxo-2,6-dideoxy-D-glucose (rxn03807; conditional)
S-Adenosyl-L-methionine + dTDP-4-oxo-2,6-dideoxy-L-glucose <=> S-Adenosyl-homocysteine + H+ + dTDP-4-oxo-3-methyl-2,6-dideoxy-beta-L-glucose (rxn03817; gapfilling)
2 H2O + ATP + NAD + CoA + FAD + Melilotate <=> NADH + PPi + AMP + Acetyl-CoA + 2 H+ + SALC + FADH2 (rxn03826; gapfilling)
H2O + H+ + Biuret <=> CO2 + NH3 + Urea (rxn03848; conditional)
NADP + 3-Hydroxybutanoyl-CoA <=> NADPH + H+ + Acetoacetyl-CoA (rxn03861; conditional)
  requires: 3-hydroxybutyryl-CoA dehydrogenase (EC 1.1.1.157)
CMP-N-acetylneuraminate + beta-D-Galactosyl-1,4-N-acetyl-D-glucosaminyl-glycoprotein <=> CMP + H+ + alpha-N-Acetylneuraminyl-2,6-beta-D-galactosyl-1,4-N-acetyl-D- glucosaminyl-glycoprotein (rxn03862; conditional)
H2O + Crotonyl-CoA <=> 3-Hydroxybutanoyl-CoA (rxn03874; conditional)
Undecaprenylphosphate + UDP-N-acetylmuramoyl-L-alanyl-D-glutamyl-L-lysyl-D-alanyl-D-alanine <=> UMP + N-acetylmuramoyl-L-alanyl-D-glutamyl-L-lysyl-D-alanyl-D-alanine-diphosphoundecaprenol (rxn03902; gapfilling)
UDP-N-acetyl-D-galactosamine + Trihexosylceramide <=> UDP + H+ + Globoside (rxn03905; conditional)
NAD + Isoamyl alcohol <=> NADH + H+ + 3-Methylbutanal (rxn03955; conditional)
  requires: 3-methylbutanal reductase (EC 1.1.1.265)
NADP + Isoamyl alcohol <=> NADPH + H+ + 3-Methylbutanal (rxn03956; conditional)
  requires: 3-methylbutanal reductase (EC 1.1.1.265)
O2 + Adenosine <=> H2O2 + 5'-Dehydroadenosine (rxn03966; conditional)
  requires: nucleoside oxidase (H2O2-forming) (EC 1.1.3.39)
NADP + Reduced riboflavin <=> NADPH + H+ + Riboflavin (rxn03976; conditional)
NADP + Acetoacetate + CoM <=> NADPH + CO2 + 2-Oxopropyl-CoM (rxn03979; conditional)
O2 + 2-Oxoglutarate + Phytanoyl-CoA <=> CO2 + Succinate + 2-Hydroxyphytanoyl-CoA (rxn03988; conditional)
NADPH + O2 + H+ + Quinine <=> H2O + NADP + 3-Hydroxyquinine (rxn03992; conditional)
NADH + O2 + H+ + Propene <=> H2O + NAD + (R)-1,2-Epoxypropane (rxn03994; conditional)
NADH + O2 + H+ + Propene <=> H2O + NAD + (S)-1,2-Epoxypropane (rxn03995; conditional)
NADH + O2 + H+ + 4beta-Hydroxymethyl-4alpha-methyl-5alpha-cholest-7-en-3beta-ol <=> 2 H2O + NAD + 3beta-Hydroxy-4beta-methyl-5alpha-cholest-7-ene-4alpha-carbaldehyde (rxn03998; conditional)
2 H2O + ATP + CO2 + Acetone <=> 2 Phosphate + AMP + 3 H+ + Acetoacetate (rxn04000; conditional)
NADPH + O2 + H+ + 4beta-Hydroxymethyl-4alpha-methyl-5alpha-cholest-7-en-3beta-ol <=> 2 H2O + NADP + 3beta-Hydroxy-4beta-methyl-5alpha-cholest-7-ene-4alpha-carbaldehyde (rxn04002; conditional)
NADPH + O2 + 3beta-Hydroxy-4beta-methyl-5alpha-cholest-7-ene-4alpha-carbaldehyde <=> H2O + NADP + 3beta-Hydroxy-4beta-methyl-5alpha-cholest-7-ene-4alpha-carboxylate (rxn04003; conditional)
2 GSH + H+ + Methylarsonate <=> H2O + Oxidized glutathione + Methylarsonite (rxn04005; conditional)
S-Adenosyl-L-methionine + Arsenite <=> S-Adenosyl-homocysteine + H+ + Methylarsonate (rxn04009; conditional)
UDP-glucose + Quinol <=> UDP + H+ + Ursin (rxn04022; conditional)
O2 + p-hydroxyphenylpyruvate <=> CO2 + 4-Hydroxymandelate (rxn04029; conditional)
  requires: 4-hydroxymandelate synthase (EC 1.13.11.46)
H2O + 5-PP-InsP5 <=> Phosphate + H+ + Phytate (rxn04030; conditional)
H2O + Maleimide <=> H+ + Maleamate (rxn04032; conditional)
H2O + 2-(beta-D-Glucosyl)-sn-glycerol 3-phosphate <=> Phosphate + 2-(beta-D-Glucosyl)-sn-glycerol (rxn04038; conditional)
ATP + Phytate <=> ADP + 1-Diphosinositol pentakisphosphate (rxn04039; conditional)
ADP + D-Glucose <=> AMP + H+ + D-glucose-6-phosphate (rxn04042; conditional)
ADP + D-fructose-6-phosphate <=> AMP + H+ + D-fructose-1,6-bisphosphate (rxn04043; conditional)
ATP + Deoxynucleoside <=> ADP + H+ + Deoxynucleoside 5'-phosphate (rxn04044; conditional)
Oxidized dithiothreitol + 2-Hydroxy-vitamin K <=> Dithiothreitol + Vitamin K1 oxide (rxn04063; conditional)
  requires: vitamin-K-epoxide reductase (warfarin-insensitive) (EC 1.1.4.2)
H2O + O2 + D-Alanine <=> NH3 + Pyruvate + H2O2 (rxn04092; conditional)
H2O + O2 + Sarcosine <=> H2O2 + Glyoxalate + Methanamine (rxn04093; conditional)
NADP + L-Serine <=> NADPH + H+ + 2-Aminomalonate semialdehyde (rxn04137; conditional)
  requires: serine 3-dehydrogenase (EC 1.1.1.276)
H2O + O2 + Methanamine <=> NH3 + H2O2 + Formaldehyde (rxn04140; conditional)
NADPH + H+ + 2 Farnesyldiphosphate <=> NADP + 2 PPi + Supraene (rxn04147; conditional)
dTDP-4-oxo-6-deoxy-D-glucose <=> dTDP-3-oxo-6-deoxy-D-glucose (rxn04286; gapfilling)
NADPH + H+ + dTDP-4-oxo-2,6-dideoxy-D-glucose <=> NADP + dTDP-L-olivose (rxn04293; gapfilling)
Soyasapogenol B + beta-Fabatriose <=> H2O + Soyasaponin I (rxn04361; gapfilling)
Acetyl-CoA + 2 H+ + 2 Malonyl-CoA <=> 3 CoA + 2 CO2 + Triacetate lactone (rxn04368; gapfilling)
3 H+ + 3 Malonyl-CoA + Feruloyl-CoA <=> 4 CoA + 3 CO2 + Homoeriodictyol (rxn04369; gapfilling)
3 H+ + 3 Malonyl-CoA + Caffeoyl-CoA <=> 4 CoA + 3 CO2 + Eriodictyol (rxn04370; gapfilling)
H+ + 2-Aminomalonate semialdehyde <=> CO2 + Aminoacetaldehyde (rxn04645; gapfilling)
2-Oxoglutarate + H+ + Isochorismate <=> CO2 + Pyruvate + SHCHC (rxn04675; gapfilling)
TPP + D-Xylulose5-phosphate <=> Glyceraldehyde3-phosphate + 2-(1,2-Dihydroxyethyl)-TPP (rxn04676; conditional)
Formaldehyde + 2-(1,2-Dihydroxyethyl)-TPP <=> TPP + Glycerone (rxn04677; conditional)
TPP + Sedoheptulose7-phosphate <=> ribose-5-phosphate + 2-(1,2-Dihydroxyethyl)-TPP (rxn04678; conditional)
NADPH + H+ + GDP-4-keto-6-L-deoxygalactose <=> NADP + GDP-L-fucose (rxn04866; conditional)
  requires: GDP-L-fucose synthase (EC 1.1.1.271)
NADP + 3beta-Hydroxy-4beta-methyl-5alpha-cholest-7-ene-4alpha-carboxylate <=> NADPH + CO2 + 4alpha-Methyl-5alpha-cholest-7-en-3-one (rxn04947; conditional)
  requires: sterol-4alpha-carboxylate 3-dehydrogenase (decarboxylating) (EC 1.1.1.170)
H2O + 2 NADP + dTDP-galactose <=> 2 NADPH + 3 H+ + dTDP-D-galacturonate (rxn04948; conditional)
  requires: dTDP-galactose 6-dehydrogenase (EC 1.1.1.186)
H2O + NAD + L-Aspartate <=> NADH + NH3 + Oxaloacetate + H+ (rxn04952; conditional)
H2O + NADP + L-Aspartate <=> NADPH + NH3 + Oxaloacetate + H+ (rxn04953; conditional)
O2 + 2-Oxoglutarate + Gibberellin 44 <=> CO2 + Succinate + H+ + Gibberellin 19 (rxn04965; conditional)
O2 + 2-Oxoglutarate + 2'-Deoxymugineic acid <=> CO2 + Succinate + Mugineic acid (rxn04966; conditional)
O2 + 2-Oxoglutarate + Mugineic acid <=> CO2 + Succinate + 3-Epihydroxymugineic acid (rxn04967; conditional)
O2 + 2-Oxoglutarate + 2'-Deoxymugineic acid <=> CO2 + Succinate + 3-Epihydroxy-2'-deoxymugineic acid (rxn04968; conditional)
NADH + O2 + H+ + Benzoate <=> NAD + 1,2-Dihydroxycyclohexa-3,5-diene-1-carboxylate (rxn04969; conditional)
NADH + O2 + H+ + Propene <=> H2O + NAD + 1,2-Epoxypropane (rxn04973; conditional)
NADPH + O2 + H+ + Lithocholate <=> H2O + NADP + Murideoxycholic acid (rxn04982; conditional)
NADPH + O2 + H+ + Lithocholate <=> H2O + NADP + Hyodeoxycholate (rxn04985; conditional)
  requires: taurochenodeoxycholate 6alpha-hydroxylase (EC 1.14.13.97)
O2 + L-Tryptophan + Tetrahydrobiopterin <=> 5-Hydroxy-L-tryptophan + 4a-Hydroxytetrahydrobiopterin (rxn04991; conditional)
NADPH + O2 + H+ + Myristoyl-CoA <=> 2 H2O + NADP + (11E)-Tetradecenoyl-CoA (rxn04994; conditional)
NADPH + O2 + H+ + Myristoyl-CoA <=> 2 H2O + NADP + (11Z)-Tetradecenoyl-CoA (rxn04995; conditional)
H2O + FAD + Deoxycholate <=> Cholate + FADH2 (rxn04997; conditional)
S-Adenosyl-L-methionine + Sarcosine <=> S-Adenosyl-homocysteine + H+ + Dimethylglycine (rxn05010; conditional)
S-Adenosyl-L-methionine + Dimethylglycine <=> S-Adenosyl-homocysteine + H+ + BET (rxn05011; conditional)
L-Threonine + Fluoroacetaldehyde <=> Acetaldehyde + 4-Fluoro-L-threonine (rxn05014; conditional)
Acetyl-CoA + 10-Desacetyltaxuyunnanin C <=> CoA + Taxuyunnanin C (rxn05018; conditional)
GDP-mannose + Undecaprenylphosphate <=> GDP + D-Mannosyl-1-phosphoundecaprenol (rxn05021; conditional)
Phosphate + TRHL <=> D-Glucose + Glucose-1-phosphate (rxn05026; conditional)
  requires: alpha,alpha-trehalose phosphorylase (configuration-retaining) (EC 2.4.1.231)
Isopentenyldiphosphate + all trans Decaprenyl diphosphate <=> PPi + Bactoprenyl diphosphate (rxn05030; conditional)
2-Oxoglutarate + Nicotianamine <=> L-Glutamate + 3''-Deamino-3''-oxonicotianamine (rxn05037; conditional)
ATP + L-Inositol <=> ADP + H+ + Inositol 3-phosphate (rxn05038; conditional)
3-phosphoadenylylsulfate + Glycolithocholate <=> Adenosine 3-5-bisphosphate + H+ + Sulfoglycolithocholate (rxn05042; conditional)
3-phosphoadenylylsulfate + Glycochenodeoxycholate <=> Adenosine 3-5-bisphosphate + H+ + Glycochenodeoxycholate 7-sulfate (rxn05043; conditional)
Oxalate + Formyl-CoA <=> Formate + Oxalyl-CoA (rxn05044; conditional)
  requires: formyl-CoA transferase (EC 2.8.3.16)
H+ + 4-Hydroxyphenylacetate <=> CO2 + p-Cresol (rxn05061; conditional)
O2 + 2-Oxoglutarate + Flavanone <=> CO2 + Succinate + Dihydroflavonol (rxn05073; conditional)
UDP-L-rhamnose + Flavanone 7-O-glucoside <=> UDP + H+ + Flavanone 7-O-[beta-L-rhamnosyl-(1->2)-beta-D-glucoside] (rxn05078; conditional)
UDP-glucose + Flavonol 3-O-D-glucoside <=> UDP + H+ + Flavonol 3-O-beta-D-glucosyl-(1->2)-beta-D-glucoside (rxn05080; conditional)
UDP-glucose + Flavonol 3-O-beta-D-glucosyl-(1->2)-beta-D-glucoside <=> UDP + H+ + Flavonol 3-O-beta-D-glucosyl-(1->2)-beta-D-glucosyl-(1->2)-beta-D-glucoside (rxn05081; conditional)
NADP + Sorbitol <=> NADPH + H+ + L-Sorbose (rxn05085; conditional)
  requires: sorbose reductase (EC 1.1.1.289)
O2 + 2-Oxoglutarate + Resivit <=> H2O + CO2 + Succinate + cis-Dihydroquercetin (rxn05094; conditional)
O2 + 2-Oxoglutarate + Flavanone <=> H2O + CO2 + Succinate + Flavone (rxn05095; conditional)
O2 + 2-Oxoglutarate + Dihydroflavonol <=> H2O + CO2 + Succinate + Flavonol (rxn05096; conditional)
NADPH + O2 + H+ + Flavanone <=> H2O + NADP + 3'-Hydroxyflavanone (rxn05097; conditional)
NADPH + O2 + H+ + 3'-Hydroxyflavanone <=> H2O + NADP + 3',5'-Dihydroxyflavanone (rxn05098; conditional)
FAD + L-Aspartate <=> FADH2 + Iminoaspartate (rxn05227; gapfilling)
NADPH + S-Adenosyl-L-methionine + 2dmmq7 <=> NADP + S-Adenosyl-homocysteine + 2 H+ + mql7 (rxn05266; gapfilling)
NAD + 1-4-Dihydroxy-2-naphthoate + all-trans-Heptaprenyl diphosphate <=> NADH + CO2 + PPi + H+ + 2dmmq7 (rxn05267; gapfilling)
14 NADPH + Acetyl-CoA + 20 H+ + 7 Malonyl-CoA <=> 6 H2O + 14 NADP + 8 CoA + 7 CO2 + Palmitate (rxn05291; gapfilling)
0.884 dATP + 0.6692 dGTP + 0.6684 dCTP + 0.8807 TTP <=> 3.1023 PPi + DNA (rxn05294; gapfilling)
0.7706 ATP + 0.9496 GTP + 0.5853 CTP + 0.6331 UTP <=> 2.9386 PPi + mRNA (rxn05295; gapfilling)
0.4928 L-Glutamate + 0.7723 Glycine + 0.5051 L-Alanine + 0.6114 L-Lysine + 0.2801 L-Aspartate + 0.3653 L-Arginine + 0.4928 L-Glutamine + 0.4091 L-Serine + 0.2145 L-Methionine + 0.1028 L-Tryptophan + 0.3329 L-Phenylalanine + 0.2097 L-Tyrosine + 0.1073 L-Cysteine + 0.6555 L-Leucine + 0.1546 L-Histidine + 0.3041 L-Proline + 0.2801 L-Asparagine + 0.5807 L-Valine + 0.3526 L-Threonine + 0.5107 L-Isoleucine <=> Protein (rxn05296; gapfilling)
Acetyl-CoA + carboxybiotin <=> Malonyl-CoA + BIOT (rxn05321; gapfilling)
Glycerol-3-phosphate + Menaquinone 7 <=> Glycerone-phosphate + mql7 (rxn05739; gapfilling)
12 NADPH + Acetyl-CoA + 17 H+ + 6 Malonyl-CoA <=> 5 H2O + 12 NADP + 7 CoA + 6 CO2 + Myristic acid (rxn05744; gapfilling)
NADH + H+ + Menaquinone 7 <=> NAD + mql7 (rxn05747; gapfilling)
FADH2 + Menaquinone 7 <=> FAD + mql7 (rxn05749; gapfilling)
2 L-Glutamate + Oxidizedferredoxin <=> 2-Oxoglutarate + L-Glutamine + 2 H+ + Reducedferredoxin (rxn05760; gapfilling)
2 5-Hydroxy-2-polyprenylphenol <=> O2 + 2 2-Polyprenylphenol (rxn05768; gapfilling)
H2O + NAD + alpha-Amino acid <=> NADH + NH3 + H+ + 2-Oxo acid (rxn05778; conditional)
  requires: tryptophan dehydrogenase (EC 1.4.1.19) OR glutamate dehydrogenase [NAD(P)+] (EC 1.4.1.3) OR glutamate dehydrogenase (NADP+) (EC 1.4.1.4) OR serine 2-dehydrogenase (EC 1.4.1.7) OR valine dehydrogenase (NADP+) (EC 1.4.1.8) OR leucine dehydrogenase (EC 1.4.1.9)
H2O + NADP + alpha-Amino acid <=> NADPH + NH3 + H+ + 2-Oxo acid (rxn05779; conditional)
  requires: tryptophan dehydrogenase (EC 1.4.1.19) OR glutamate dehydrogenase [NAD(P)+] (EC 1.4.1.3) OR glutamate dehydrogenase (NADP+) (EC 1.4.1.4) OR serine 2-dehydrogenase (EC 1.4.1.7) OR valine dehydrogenase (NADP+) (EC 1.4.1.8) OR leucine dehydrogenase (EC 1.4.1.9)
Acetyl-CoA + Peptide <=> CoA + H+ + Nalpha-Acetylpeptide (rxn05792; conditional)
Acetate + H+ + Acyl-CoA <=> Acetyl-CoA + Alkanate (rxn05833; conditional)
H2O + NAD + RCHO <=> NADH + Carboxylic acid + H+ (rxn05853; conditional)
L-Glutamine + Acyl-CoA <=> CoA + H+ + N-Acyl-L-glutamine (rxn05860; conditional)
Acetyl-CoA + Alcohol <=> CoA + Acetic ester (rxn05875; conditional)
H2O + Acetic ester <=> Acetate + Alcohol + H+ (rxn05876; conditional)
3-phosphoadenylylsulfate + Alcohol <=> Adenosine 3-5-bisphosphate + H+ + Alkyl sulfate (rxn05877; conditional)
H2O + O2 + RCHO <=> H2O2 + Carboxylic acid (rxn05881; conditional)
  requires: aldehyde oxidase (EC 1.2.3.1)
H+ + 2-Oxo acid <=> CO2 + RCHO (rxn05882; conditional)
  requires: pyruvate decarboxylase (EC 4.1.1.1)
NAD + H2 <=> NADH + H+ (rxn05887; conditional)
  requires: hydrogen dehydrogenase (EC 1.12.1.2)
NH3 + Pyruvate + H+ + Cl- <=> H2O + 3-Chloro-L-alanine (rxn05923; gapfilling)
Glycerol + 3 Acyl-CoA <=> 3 CoA + Triglyceride (rxn05926; gapfilling)
CoA + 2-Oxobutyrate + Oxidizedferredoxin <=> CO2 + H+ + Propionyl-CoA + Reducedferredoxin (rxn05940; gapfilling)
2 H+ + 5-10-Methylenetetrahydrofolate + Reducedferredoxin <=> 5-Methyltetrahydrofolate + Oxidizedferredoxin (rxn05942; gapfilling)
3-phosphoadenylylsulfate + Thiol <=> Adenosine 3-5-bisphosphate + H+ + S-Alkyl thiosulfate (rxn05944; conditional)
3-phosphoadenylylsulfate + Phenol <=> Adenosine 3-5-bisphosphate + H+ + Arylsulfate (rxn05946; conditional)
H2O + NAD + L-Amino acid <=> NADH + NH3 + H+ + 2-Oxo acid (rxn05948; conditional)
H2O + O2 + L-Amino acid <=> NH3 + H2O2 + 2-Oxo acid (rxn05949; conditional)
NADPH + O2 + H+ + L-Amino acid <=> H2O + NADP + N-Hydroxy-amino acid (rxn05950; conditional)
L-Alanine + 2-Oxo acid <=> Pyruvate + L-Amino acid (rxn05951; conditional)
L-Amino acid <=> D-Amino acid (rxn05955; conditional)
L-Glutamate + 2-Oxo acid <=> 2-Oxoglutarate + alpha-Amino acid (rxn05977; gapfilling)
H2O + O2 + D-Amino acid <=> NH3 + H2O2 + 2-Oxo acid (rxn05978; conditional)
Ornithine + 2-Oxo acid <=> L-Glutamate5-semialdehyde + L-Amino acid (rxn05981; conditional)
L-Asparagine + 2-Oxo acid <=> 2-Oxosuccinamate + Amino acid (rxn05983; gapfilling)
4MOP + Lipoamide <=> CO2 + S-(3-Methylbutanoyl)-dihydrolipoamide-E (rxn06031; conditional)
2 Cytochrome c3+ + QH2 <=> 2 Cytochrome c2+ + Q (rxn06106; conditional)
  requires: ubiquinol---cytochrome-c reductase (EC 1.10.2.2)
3 S-Adenosyl-homocysteine + 3 H+ + QH2 <=> O2 + 3 S-Adenosyl-L-methionine + 5-Hydroxy-2-polyprenylphenol (rxn06107; gapfilling)
NAD + QH2 <=> NADH + H+ + Q (rxn06108; conditional)
Acetyl-CoA + D-Amino acid <=> CoA + H+ + N-Acetyl-D-amino acid (rxn06124; conditional)
2 NADH + 3 H+ + Malonyl-CoA + strcoa <=> H2O + 2 NAD + CoA + CO2 + Icosanoyl-CoA (rxn06135; conditional)
2 NADPH + 3 H+ + Malonyl-CoA + strcoa <=> H2O + 2 NADP + CoA + CO2 + Icosanoyl-CoA (rxn06136; conditional)
ATP + Protein tyrosine <=> ADP + H+ + Protein tyrosine phosphate (rxn06181; conditional)
  requires: mitogen-activated protein kinase kinase (EC 2.7.12.2)
H2O + Protein tyrosine phosphate <=> Phosphate + Protein tyrosine (rxn06182; conditional)
3-phosphoadenylylsulfate + Protein tyrosine <=> Adenosine 3-5-bisphosphate + H+ + Protein tyrosine-O-sulfate (rxn06183; conditional)
Acetyl-CoA + beta-D-Galactoside <=> CoA + 6-Acetyl-beta-D-galactoside (rxn06190; conditional)
H2O + L-Arginyl-protein <=> NH3 + Protein L-citrulline (rxn06193; conditional)
S-Adenosyl-L-methionine + Protein glutamate <=> S-Adenosyl-homocysteine + Protein glutamate methyl ester (rxn06195; conditional)
H2O + Protein glutamate methyl ester <=> H+ + Methanol + Protein glutamate (rxn06196; conditional)
Phosphoenolpyruvate + Protein histidine <=> Pyruvate + Protein N-pros-phosphohistidine (rxn06200; conditional)
ATP + N-Acyl-D-mannosamine <=> ADP + H+ + N-Acyl-D-mannosamine 6-phosphate (rxn06206; conditional)
NAD + N-Acyl-D-mannosamine <=> NADH + H+ + N-Acyl-D-mannosaminolactone (rxn06207; conditional)
  requires: N-acylmannosamine 1-dehydrogenase (EC 1.1.1.233)
N-Acyl-D-mannosamine 6-phosphate <=> N-Acyl-D-glucosamine 6-phosphate (rxn06240; conditional)
UDP-galactose + beta-D-Galactosyl-1,4-N-acetyl-D-glucosaminyl-R <=> UDP + H+ + alpha-D-Galactosyl-1,3-beta-D-galactosyl-1,4-N-acetyl-D- glucosaminyl-R (rxn06244; conditional)
3-phosphoadenylylsulfate + Amine <=> Adenosine 3-5-bisphosphate + H+ + Sulfamate (rxn06249; conditional)
Cyanohydrin <=> HCN + Ketone (rxn06250; conditional)
  requires: hydroxymandelonitrile lyase (EC 4.1.2.11) OR aliphatic (R)-hydroxynitrile lyase (EC 4.1.2.46) OR (S)-hydroxynitrile lyase (EC 4.1.2.47)
S-Adenosyl-L-methionine + DNA adenine <=> S-Adenosyl-homocysteine + H+ + DNA 6-methylaminopurine (rxn06285; conditional)
Acetyl-CoA + Monoterpenol <=> CoA + Monoterpenol acetate ester (rxn06296; conditional)
NDP + beta-L-Aldose 1-phosphate <=> Phosphate + H+ + NDP-aldose (rxn06323; conditional)
ATP + Myosin light chain <=> ADP + H+ + Myosin light chain phosphate (rxn06325; conditional)
H2O + Myosin light chain phosphate <=> Phosphate + Myosin light chain (rxn06326; conditional)
O2 + 2-Oxoglutarate + Procollagen L-proline <=> CO2 + Succinate + Procollagen trans-3-hydroxy-L-proline (rxn06345; conditional)
O2 + 2-Oxoglutarate + Procollagen L-proline <=> CO2 + Succinate + Procollagen trans-4-hydroxy-L-proline (rxn06346; conditional)
ATP + [Acetyl-CoA carboxylase] <=> ADP + H+ + [Acetyl-CoA carboxylase] phosphate (rxn06355; conditional)
H2O + [Acetyl-CoA carboxylase] phosphate <=> Phosphate + [Acetyl-CoA carboxylase] (rxn06356; conditional)
H2O + ADP-D-ribosyl-[dinitrogen reductase] <=> ADP-D-ribose + [Dinitrogen reductase] (rxn06381; gapfilling)
NAD + [Dinitrogen reductase] <=> H+ + Nicotinamide + ADP-D-ribosyl-[dinitrogen reductase] (rxn06382; conditional)
ATP + [Pyruvate dehydrogenase (acetyl-transferring)] <=> ADP + H+ + [Pyruvate dehydrogenase (acetyl-transferring)] phosphate (rxn06383; conditional)
H2O + [Pyruvate dehydrogenase (acetyl-transferring)] phosphate <=> Phosphate + [Pyruvate dehydrogenase (acetyl-transferring)] (rxn06384; conditional)
2 H2O + MGDG <=> 2 Carboxylic acid + Galactosylglycerol (rxn06387; conditional)
ATP + [L-Glutamate:ammonia ligase (ADP-forming)] <=> PPi + Adenylyl-[L-glutamate:ammonia ligase (ADP-forming)] (rxn06390; conditional)
H2O + Adenylyl-[L-glutamate:ammonia ligase (ADP-forming)] <=> AMP + H+ + [L-Glutamate:ammonia ligase (ADP-forming)] (rxn06391; conditional)
  requires: adenylyl-[glutamate---ammonia ligase] hydrolase (EC 3.1.4.15)
H2O + N-Acetyl-D-glucosaminylphosphatidylinositol <=> Acetate + D-Glucosaminylphosphatidylinositol (rxn06392; conditional)
Neu5Ac + LacCer <=> H2O + GM3 (rxn06394; conditional)
UDP-N-acetylglucosamine + N-Acetyl-beta-D-glucosaminyl-1,3-N-acetyl-D-galactosaminyl-R <=> UDP + H+ + N-Acetyl-beta-D-glucosaminyl-1,6-(N-acetyl-beta-D-glucosaminyl-1,3)- N-acetyl-D-galactosaminyl-R (rxn06397; conditional)
  requires: acetylgalactosaminyl-O-glycosyl-glycoprotein beta-1,6-N-acetylglucosaminyltransferase (EC 2.4.1.148)
H2O + [3-Methyl-2-oxobutanoate dehydrogenase (lipoamide)] phosphate <=> Phosphate + [3-Methyl-2-oxobutanoate dehydrogenase (lipoamide)] (rxn06398; conditional)
ATP + [3-Methyl-2-oxobutanoate dehydrogenase (lipoamide)] <=> ADP + H+ + [3-Methyl-2-oxobutanoate dehydrogenase (lipoamide)] phosphate (rxn06399; conditional)
GDP-L-fucose + 1,4-beta-Galactosyl-N-acetyl-D-glucosaminyl-R <=> GDP + H+ + 1,4-beta-D-Galactosyl-(alpha-1,3-L-fucosyl)-N-acetyl-D-glucosaminyl- R (rxn06400; conditional)
(3Z)-Phytochromobilin + Oxidizedferredoxin <=> 2 H+ + Biliverdin + Reducedferredoxin (rxn06451; gapfilling)
UDP-galactose + Galactogen <=> UDP + H+ + 1,6-beta-D-Galactosylgalactogen (rxn06452; conditional)
5-10-Methylenetetrahydrofolate + FADH2 + tRNA UpsiC <=> FAD + Tetrahydrofolate + tRNA TpsiC (rxn06459; conditional)
Acetyl-CoA + 2-Arylethylamine <=> CoA + H+ + N-Acetyl-2-arylethylamine (rxn06476; conditional)
Acetyl-CoA + Gentamicin C <=> CoA + H+ + N3'-Acetylgentamicin C (rxn06478; conditional)
S-Adenosyl-L-methionine + G(5')pppR-RNA <=> S-Adenosyl-homocysteine + m7G(5')pppR-RNA (rxn06490; conditional)
GTP + (5')ppPur-mRNA <=> PPi + G(5')pppR-RNA (rxn06499; conditional)
Pyruvate + H+ + 2,2-Dialkylglycine <=> CO2 + L-Alanine + Dialkyl ketone (rxn06509; conditional)
H2O + R-S-Glutathione <=> L-Glutamate + H+ + R-S-Alanylglycine (rxn06528; gapfilling)
S-Adenosyl-L-methionine + m7G(5')pppR-RNA <=> S-Adenosyl-homocysteine + H+ + m7G(5')pppRm-RNA (mRNA containing a 2'-O-methylpurine cap) (rxn06531; conditional)
H2O + Oxidized glutathione + Pyrimidodiazepine <=> 2 GSH + 6-Pyruvoyltetrahydropterin (rxn06547; conditional)
Myristoyl-CoA + Glycylpeptide <=> CoA + H+ + N-Tetradecanoylglycylpeptide (rxn06549; conditional)
Thioglycolate + 3-Chloro-L-alanine <=> H+ + Cl- + L-Carbocisteine (rxn06551; conditional)
  requires: S-carboxymethylcysteine synthase (EC 4.5.1.5)
L-Glutamine + D-Glutamyl-peptide <=> NH3 + H+ + 5-Glutamyl-D-glutamyl-peptide (rxn06554; gapfilling)
Palmitoyl-CoA + Myelin proteolipid <=> CoA + O-Palmitoyl-[myelin proteolipid] (rxn06559; conditional)
Protein + Dolichyl phosphate D-mannose <=> H+ + Dolichyl phosphate + O-D-Mannosylprotein (rxn06575; gapfilling)
O2 + 2-Oxoglutarate + Peptide L-aspartate <=> CO2 + Succinate + Peptide 3-hydroxy-L-aspartate (rxn06576; conditional)
NAD + Diphthamide <=> H+ + Nicotinamide + EF-2 N-(ADP-D-ribosyl)diphthamide (rxn06577; conditional)
GDP-L-fucose + beta-D-Galactosyl-R <=> GDP + H+ + alpha-L-Fucosyl-1,2-beta-D-galactosyl-R (rxn06581; conditional)
  requires: galactoside 2-alpha-L-fucosyltransferase (EC 2.4.1.69)
H2O + trdox + Peptide-L-methionine <=> trdrd + Peptide-L-methionine (S)-S-oxide (rxn06595; conditional)
Amino acid + (5-L-Glutamyl)-peptide <=> Peptide + 5-L-Glutamyl amino acid (rxn06608; conditional)
Acetyl-CoA + alpha-Tubulin L-lysine <=> CoA + H+ + alpha-Tubulin N6-acetyl-L-lysine (rxn06616; conditional)
Carbamoylphosphate + 3-Hydroxymethyl ceph-3-em-4-carboxylate <=> Phosphate + 3-Carbamoyloxymethylcephem (rxn06636; conditional)
H2O + 2'-Deoxyribonucleoside diphosphate + trdox <=> trdrd + Ribonucleoside diphosphate (rxn06641; conditional)
H2O + 2'-Deoxyribonucleoside triphosphate + trdox <=> Ribonucleoside triphosphate + trdrd (rxn06648; conditional)
  requires: ribonucleoside-triphosphate reductase (EC 1.17.4.2)
Acetyl-CoA + Ribosomal-protein L-alanine <=> CoA + H+ + Ribosomal-protein N-acetyl-L-alanine (rxn06649; conditional)
UDP-galactose + 2-(2-Hydroxyacyl)sphingosine <=> UDP + H+ + 1-(beta-D-Galactosyl)-2-(2-hydroxyacyl)sphingosine (rxn06653; conditional)
4 H2O + 3 NADP + CO2 + Lathosterol <=> 3 NADPH + 3 O2 + 3 H+ + Methostenol (rxn06655; conditional)
  requires: sterol-4alpha-carboxylate 3-dehydrogenase (decarboxylating) (EC 1.1.1.170) OR 3-keto-steroid reductase (EC 1.1.1.270)
GDP-mannose + Chitobiosyldiphosphodolichol <=> GDP + H+ + alpha-D-Mannosylchitobiosyldiphosphodolichol (rxn06656; conditional)
Acetyl-CoA + 2-Deoxystreptamine antibiotic <=> CoA + H+ + N3'-Acetyl-2-deoxystreptamine antibiotic (rxn06660; conditional)
Methanol + trans-Cinnamoyl beta-D-glucoside <=> D-Glucose + Methyl cinnamate (rxn06683; conditional)
Ethanol + trans-Cinnamoyl beta-D-glucoside <=> D-Glucose + Ethyl cinnamate (rxn06684; conditional)
trans-Cinnamoyl beta-D-glucoside + ROH <=> D-Glucose + Alkyl cinnamate (rxn06685; gapfilling)
UDP-galactose + D-Galactosyl-1,4-beta-D-glucosyl-R <=> UDP + H+ + D-Galactosyl-1,3-beta-D-galactosyl-1,4-beta-D-glucosyl-R (rxn06690; conditional)
ATP + Acetate + Citrate (pro-3S)-lyase (thiol form) <=> PPi + AMP + Citrate (pro-3S)-lyase (acetyl form) (rxn06694; conditional)
H2O + Citrate (pro-3S)-lyase (acetyl form) <=> Acetate + H+ + Citrate (pro-3S)-lyase (thiol form) (rxn06695; conditional)
H2O + DGDG <=> Galactose + MGDG (rxn06701; gapfilling)
H2O + [Hydroxymethylglutaryl-CoA reductase (NADPH)] phosphate <=> Phosphate + [Hydroxymethylglutaryl-CoA reductase (NADPH)] (rxn06720; conditional)
ATP + [Hydroxymethylglutaryl-CoA reductase (NADPH)] <=> ADP + H+ + [Hydroxymethylglutaryl-CoA reductase (NADPH)] phosphate (rxn06725; conditional)

These steps belong to the pathway Other reactions. (part 6 of 10)